Organism: Homo sapiens
Source: miRTarBase
Content: experimentally tested microRNA to target interactions; genes are those of the organism named

Weak evidence from HITS-CLIP, PMID 19536157 (5):
PXDC1 NUP98 NPTX2 ING5 CHRNE

Weak evidence from HITS-CLIP, PMID 23313552 (6):
- ASXL2 (ASXL transcriptional regulator 2)
- ATXN7L3B (ataxin 7 like 3B)
- C14orf119 (chromosome 14 open reading frame 119)
- CERK (ceramide kinase)
- FOLR1 (folate receptor alpha)
- NUP35 (nucleoporin 35)

Weak evidence from HITS-CLIP, PMID 23706177 (1):
- QPCTL (glutaminyl-peptide cyclotransferase like)

Weak evidence from HITS-CLIP, PMID 23824327 (18):
- MTSS2 (MTSS I-BAR domain containing 2)
- PKHD1 (PKHD1 ciliary IPT domain containing fibrocystin/polyductin)
- NEGR1 (neuronal growth regulator 1)
- TTC9C (tetratricopeptide repeat domain 9C)
- TLN1 (talin 1)
- NCKIPSD (NCK interacting protein with SH3 domain)
- PAQR5 (progestin and adipoQ receptor family member 5)
- PRECSIT (p53 regulated carcinoma associated Stat3 activating long intergenic non-protein coding transcript)
- PEAR1 (platelet endothelial aggregation receptor 1)
- TIMM50 (translocase of inner mitochondrial membrane 50)
- HIVEP3 (HIVEP zinc finger 3)
- EXTL3 (exostosin like glycosyltransferase 3)
- TNS4 (tensin 4)
- PKD1 (polycystin 1, transient receptor potential channel interacting)
- MARCHF6 (membrane associated ring-CH-type finger 6)
- ANKFY1 (ankyrin repeat and FYVE domain containing 1)
- CBX8 (chromobox 8)
- ZFAND4 (zinc finger AN1-type containing 4)

Weak evidence from HITS-CLIP, PMID 24906430 (1):
BICD2

Weak evidence from HITS-CLIP, PMID 28735896 (2):
LAD1, NCK2

Weak evidence from PAR-CLIP, PMID 20371350 (4):
ATP6V1B1 VAV2 AGO2 DHRS13

Weak evidence from PAR-CLIP, PMID 21572407 (2):
NUCKS1, TRIM44

Weak evidence from PAR-CLIP, PMID 22012620 (2):
MBOAT2, HMGA1

Weak evidence from PAR-CLIP, PMID 22291592 (2):
NUS1 RPS6KA2

Weak evidence from PAR-CLIP, PMID 23592263 (28):
- ADCY9 (adenylate cyclase 9)
- AVL9 (AVL9 cell migration associated)
- BAK1 (BCL2 antagonist/killer 1)
- CDKN1A (cyclin dependent kinase inhibitor 1A)
- COX15 (cytochrome c oxidase assembly factor COX15)
- DTX2 (deltex E3 ubiquitin ligase 2)
- EFTUD2 (elongation factor Tu GTP binding domain containing 2)
- EN2 (engrailed homeobox 2)
- EPB41L1 (erythrocyte membrane protein band 4.1 like 1)
- FBXO44 (F-box protein 44)
- GRINA (glutamate ionotropic receptor NMDA type subunit associated protein 1)
- HCN2 (hyperpolarization activated cyclic nucleotide gated potassium and sodium channel 2)
- HDGF (heparin binding growth factor)
- HMX1 (H6 family homeobox 1)
- IFNLR1 (interferon lambda receptor 1)
- KIFC2 (kinesin family member C2)
- LGALS3BP (galectin 3 binding protein)
- LIMD1 (LIM domain containing 1)
- MAP3K2 (mitogen-activated protein kinase kinase kinase 2)
- NHERF2 (NHERF family PDZ scaffold protein 2)
- RASL10B (RAS like family 10 member B)
- RPL22 (ribosomal protein L22)
- RPRM (reprimo, TP53 dependent G2 arrest mediator homolog)
- SETD1B (SET domain containing 1B, histone lysine methyltransferase)
- SLC35H1 (solute carrier family 35 member H1)
- TBL1XR1 (TBL1X/Y related 1)
- TIPE3 (TNF alpha induced protein 8 like 3)
- YAE1 (YAE1 maturation factor of ABCE1)

Weak evidence from PAR-CLIP, PMID 23708386 (2):
CTRC IL5RA

Weak evidence from PAR-CLIP, PMID 24398324 (1):
- E2F6 (E2F transcription factor 6)

Weak evidence from PAR-CLIP, PMID 26701625 (25):
- ABL1 (ABL proto-oncogene 1, non-receptor tyrosine kinase)
- ADGRG1 (adhesion G protein-coupled receptor G1)
- ANKRD52 (ankyrin repeat domain 52)
- AP1B1 (adaptor related protein complex 1 subunit beta 1)
- CAMTA2 (calmodulin binding transcription activator 2)
- CBX6 (chromobox 6)
- CLUH (CLUH binding protein of NUMT mRNA)
- DBNDD1 (dysbindin domain containing 1)
- DDA1 (DET1 and DDB1 associated 1)
- ELFN2 (extracellular leucine rich repeat and fibronectin type III domain containing 2)
- FKBP8 (FKBP prolyl isomerase 8)
- GATAD2A (GATA zinc finger domain containing 2A)
- HSP90AB1 (heat shock protein 90 alpha family class B member 1)
- KMT2D (lysine methyltransferase 2D)
- MAPKAPK2 (MAPK activated protein kinase 2)
- MNT (MAX network transcriptional repressor)
- NACC1 (nucleus accumbens associated 1)
- PLK1 (polo like kinase 1)
- PSAP (prosaposin)
- PTPA (protein phosphatase 2 phosphatase activator)
- PYCR1 (pyrroline-5-carboxylate reductase 1)
- RUSF1 (RUS family member 1)
- S100A16 (S100 calcium binding protein A16)
- SPRY4 (sprouty RTK signaling antagonist 4)
- ZNF787 (zinc finger protein 787)

Weak evidence from PAR-CLIP, PMID 27292025 (5):
- SMCR8 (SMCR8-C9orf72 complex subunit)
- HMGN2 (high mobility group nucleosomal binding domain 2)
- GPRC5B (G protein-coupled receptor class C group 5 member B)
- TMEM184B (transmembrane protein 184B)
- MCFD2 (multiple coagulation factor deficiency 2, ER cargo receptor complex subunit)

microRNA: hsa-miR-6827-5p
